RHEA:19881: L-lysyl-[protein] + GTP = N(epsilon)-GMP-L-lysyl-[protein] + diphosphate + H(+)

Left side:
- L-lysyl-[protein]: GENERIC:9752; reactive part L-lysine residue (CHEBI:29969)
- GTP [GTP(4−)]: CHEBI:37565; formula C10H12N5O14P3, charge -4; SMILES Nc1nc2c(ncn2[C@@H]2O[C@H](COP(=O)([O-])OP(=O)([O-])OP(=O)([O-])[O-])[C@@H](O)[C@H]2O)c(=O)[nH]1
Right side:
- N(epsilon)-GMP-L-lysyl-[protein]: GENERIC:13946; reactive part N(epsilon)-GMP-L-lysine residue (CHEBI:138294)
- diphosphate [diphosphate(3−)]: CHEBI:33019; formula HO7P2, charge -3; SMILES O=P([O-])([O-])OP(=O)([O-])O
- H(+) [hydron]: CHEBI:15378; formula H, charge 1; SMILES [H+]
Reaction SMILES (left to right): *N[C@@H](CCCC[NH3+])C(*)=O.NC1=NC2=C(N=CN2[C@@H]2O[C@H](COP(=O)([O-])OP(=O)([O-])OP(=O)([O-])[O-])[C@@H](O)[C@H]2O)C(=O)N1>>*N[C@@H](CCCCNP(=O)([O-])OC[C@H]1O[C@@H](N2C=NC3=C2N=C(N)NC3=O)[C@H](O)[C@@H]1O)C(*)=O.O=P([O-])([O-])OP(=O)([O-])O.[H+]
Status: approved, chemically balanced.
Comment: RHEA:19881 part of RHEA:54592 RHEA:19881 part of RHEA:60836 RHEA:19881 part of RHEA:60844 RHEA:19881 part of RHEA:67012

Literature: PMID:7991582, PMID:27317694, PMID:21956912, PMID:6264433
